glpK, glycerol kinase (Escherichia coli K-12)
=============================================

Lipid-related gene in the LIPID MAPS Proteome Database (LMP007740). Gene ID 948423. UniProt P0A6F3.

Synonyms: ECK3918; JW3897
Summary: The enzyme can undergo a reversible subunit dissociation between tetramer and dimer . [More information is available at EcoCyc: EG10398].
Biophysicochemical Properties: Kinetic parameters: KM=1.3 uM for glycerol {ECO:0000269 PubMed:2985549, ECO:0000269 PubMed:4575199, ECO:0000269 PubMed:5335908, ECO:0000269 PubMed:9817843}; KM=400 uM for D-glyceraldehyde {ECO:0000269 PubMed:2985549, ECO:0000269 PubMed:4575199, ECO:0000269 PubMed:5335908, ECO:0000269 PubMed:9817843}; KM=500 uM for dihydroxyacetone {ECO:0000269 PubMed:2985549, ECO:0000269 PubMed:4575199, ECO:0000269 PubMed:5335908, ECO:0000269 PubMed:9817843}; KM=3 mM for L-glyceraldehyde {ECO:0000269 PubMed:2985549, ECO:0000269 PubMed:4575199, ECO:0000269 PubMed:5335908, ECO:0000269 PubMed:9817843}; KM=4 mM for ATP {ECO:0000269 PubMed:2985549, ECO:0000269 PubMed:4575199, ECO:0000269 PubMed:5335908, ECO:0000269 PubMed:9817843}; pH dependence: Optimum pH is 9.8. {ECO:0000269 PubMed:2985549, ECO:0000269 PubMed:4575199, ECO:0000269 PubMed:5335908, ECO:0000269 PubMed:9817843};
Catalytic Activity: ATP + glycerol = ADP + sn-glycerol 3- phosphate. {ECO:0000255 HAMAP-Rule:MF_00186, ECO:0000269 PubMed:5335908}.
Enzyme Regulation: Activity of this regulatory enzyme is affected by several metabolites. The non-competitive allosteric inhibition by fructose 1,6-bisphosphate (FBP) causes alterations in the quaternary structure of the enzyme. FBP inhibition requires that the enzyme exist only in a tetrameric state. Salt such as KCl reduces the affinity of the tetrameric form of the enzyme for FBP. Unphosphorylated phosphocarrier protein EIIA-Glc (III-Glc), an integral component of the bacterial phosphotransferase (PTS) system, also inhibits non-competitively and allostericaly the activity. Unlike FBP, both the dimer and the tetramer appear to be fully sensitive to enzyme EIIA-Glc inhibition. Zn(+2) greatly enhances the inhibitory potency of EIIA-Glc. Both allosteric regulatory agents is strongly pH dependent, with maximal inhibition occurring at pH 6.5. {ECO:0000269 PubMed:215195, ECO:0000269 PubMed:2985549, ECO:0000269 PubMed:31903, ECO:0000269 PubMed:4575199, ECO:0000269 PubMed:5328677, ECO:0000269 PubMed:8430315, ECO:0000269 PubMed:9817843, ECO:0000269 PubMed:9843423}.
Function: Key enzyme in the regulation of glycerol uptake and metabolism. Catalyzes the phosphorylation of glycerol to yield sn- glycerol 3-phosphate. It also catalyzes the phosphorylation of dihydroxyacetone, L-glyceraldehyde and D-glyceraldehyde. It uses only ATP. {ECO:0000255 HAMAP-Rule:MF_00186, ECO:0000269 PubMed:2826434, ECO:0000269 PubMed:4575199, ECO:0000269 PubMed:5335908}.
Induction: By L-alpha-glycerol 3-phosphate. {ECO:0000269 PubMed:2826434}.
Pathway: Polyol metabolism; glycerol degradation via glycerol kinase pathway; sn-glycerol 3-phosphate from glycerol: step 1/1. {ECO:0000255 HAMAP-Rule:MF_00186}.
Similarity: Belongs to the FGGY kinase family. {ECO:0000255 HAMAP- Rule:MF_00186}.
Subunit: Homotetramer and homodimer (in equilibrium). Heterodimer with EIIA-Glc (crr). Binds 1 zinc ion per glycerol kinase EIIA-Glc dimer. The zinc ion is important for dimerization. {ECO:0000255 HAMAP-Rule:MF_00186, ECO:0000269 PubMed:10090737, ECO:0000269 PubMed:17441732, ECO:0000269 PubMed:215194, ECO:0000269 PubMed:215195, ECO:0000269 PubMed:4934840, ECO:0000269 PubMed:8170944, ECO:0000269 PubMed:8430315, ECO:0000269 PubMed:9817843, ECO:0000269 PubMed:9843423}.
KEGG pathways: Glycerolipid metabolism; Metabolic pathways
BioCyc pathways: glycerol and glycerophosphodiester degradation; glycerol degradation I
GO function: ATP binding (IEA); glycerol kinase activity (IDA); metal ion binding (IDA); zinc ion binding (IDA)
GO process: cellular response to DNA damage stimulus (IEP); glycerol-3-phosphate metabolic process (IEA); glycerol catabolic process (IEA); glycerol metabolic process (IDA); phosphorylation (IDA)
GO component: cytosol (IDA)
Domains: Carbohydrate kinase, FGGY, C-terminal; Carbohydrate kinase, FGGY, N-terminal; Carbohydrate kinase, FGGY, conserved site; Glycerol kinase